Caption: Metabolic pathways for the production of fatty acids and derived compounds. Enzymes and arrows are shown in green, if the pathway to which they belong departs from the wild-type fatty acid metabolism. The end products are shown in gray boxes. Appropriate deletions or homologous overexpressions within the wild-type pathway are not highlighted in this figure. For details, the reader is referred to the text. FAB, fatty acid biosynthesis; FAD, fatty -acid degradation; Aar, acyl-ACP reductase; Aco, acyl-CoA oxidase; Acr1, acyl-CoA reductase; Adc, aldehyde decarbonylase; Ahr, aldehyde recuctase; AtfA, acyltransferase; Cad, carboxylic acid decarboxylase; Car, carboxylic acid reductase; FadM, thioesterase; PgpB, phosphatidylglycerol phosphate phosphatase; PhaC2, PHA synthase 2; PhaG, (R)-3-hydroxydecanoyl-ACP transacylase; PhaJ, (R)-specific enoyl-CoA hydratase; SHMKS1, methylketone synthase 1; SHMKS2, methylketone synthase 2; TesA, thioesterase.
Paper: Fatty acid synthesis in Escherichia coli and its applications towards the production of fatty acid based biofuels. Helge Jans Janßen, et al. Biotechnol Biofuels. 2014;7:7-7. PMC3896788, F4
Pathway figure: Metabolic pathways for the production of fatty acids and derived compounds
